Organism: Mycobacterium tuberculosis (strain ATCC 25618 / H37Rv)

Member: 2-oxoglutarate oxidoreductase subunit KorA, gene korA (Rv2455c), UniProt O53182, EC 1.2.7.3
  2 oxidized [2Fe-2S]-[ferredoxin] + 2-oxoglutarate + CoA = succinyl-CoA + 2 reduced [2Fe-2S]-[ferredoxin] + CO2 + H(+) [RHEA:17297] PMID:19936047
  Function: Component of KG oxidoreductase (KOR) that catalyzes the CoA-dependent oxidative decarboxylation of 2-oxoglutarate (alpha-ketoglutarate, KG) to succinyl-CoA. Methyl viologen can act as electron acceptor in vitro; the physiologic electron acceptor is unknown. Is involved in the alternative TCA pathway that functions concurrently with fatty acid beta-oxidation. Since a growing body of evidence indicates that lipids (for example cholesterol and fatty acids) are a predominant growth substrate for M.tuberculosis during infection, flux through KOR likely represents an important step in intermediary metabolism in vivo. KOR-dependent decarboxylation of KG also appears to be an important source of CO(2) in M.tuberculosis metabolism.
  Evidence for the pathway: experimental (PMID:19936047)
Member: 2-oxoglutarate oxidoreductase subunit KorB, gene korB (Rv2454c), UniProt O53181, EC 1.2.7.3
  2 oxidized [2Fe-2S]-[ferredoxin] + 2-oxoglutarate + CoA = succinyl-CoA + 2 reduced [2Fe-2S]-[ferredoxin] + CO2 + H(+) [RHEA:17297] PMID:19936047
  Cofactors: Mg(2+)
  Evidence for the pathway: experimental (PMID:19936047)

Sub-pathway: (S)-malate from fumarate
Step 1 of 1: Fumarate hydratase class II, gene fumC (Rv1098c), UniProt P9WN93, EC 4.2.1.2
  (S)-malate = fumarate + H2O [RHEA:12460] PMID:27325754
  Regulation: Competitively inhibited by N-(5-(azepan-1-ylsulfonyl)-2-methoxyphenyl)- 2-(4-oxo-3,4-dihydrophthalazin-1-yl)acetamide.
  Location: Cytoplasm
  Evidence for the pathway: curator inference

Sub-pathway: oxaloacetate from (S)-malate (quinone route)
Step 1 of 1: Probable malate:quinone oxidoreductase, gene mqo (Rv2852c), UniProt P9WJP5, EC 1.1.5.4
  (S)-malate + a quinone = a quinol + oxaloacetate [RHEA:46012]
  Cofactors: FAD

Sub-pathway: isocitrate from oxaloacetate
Step 1 of 2: Putative citrate synthase 2, gene citA (Rv0889c), UniProt P9WPD3, EC 2.3.3.16
  oxaloacetate + acetyl-CoA + H2O = citrate + CoA + H(+) [RHEA:16845]
Step 1 of 2: Citrate synthase 1, gene gltA2 (Rv0896), UniProt P9WPD5, EC 2.3.3.16
  oxaloacetate + acetyl-CoA + H2O = citrate + CoA + H(+) [RHEA:16845]
Step 1 of 2: 2-methylcitrate synthase, gene prpC (Rv1131), UniProt I6Y9Q3, EC 2.3.3.5, 2.3.3.16
  propanoyl-CoA + oxaloacetate + H2O = (2S,3S)-2-methylcitrate + CoA + H(+) [RHEA:23780]
  oxaloacetate + acetyl-CoA + H2O = citrate + CoA + H(+) [RHEA:16845]
  Evidence for the pathway: curator inference (PMID:18375549)
Step 1 of 2: 2-methylcitrate dehydratase, gene prpD (Rv1130), UniProt O06582, EC 4.2.1.79, 4.2.1.3
  (2S,3S)-2-methylcitrate = 2-methyl-cis-aconitate + H2O [RHEA:17725]
  citrate = D-threo-isocitrate [RHEA:10336]
  Function: Involved in the catabolism of short chain fatty acids (SCFA) via the tricarboxylic acid (TCA)(acetyl degradation route) and via the 2-methylcitrate cycle I (propionate degradation route). Catalyzes the dehydration of 2-methylcitrate (2-MC) to yield the cis isomer of 2-methyl-aconitate (PubMed:18375549, PubMed:22365605). Could also catalyze the dehydration of citrate and the hydration of cis-aconitate (By similarity).
  Evidence for the pathway: curator inference
Step 2 of 2: Aconitate hydratase A, gene acn (Rv1475c), UniProt O53166, EC 4.2.1.3, 4.2.1.99
  citrate = D-threo-isocitrate [RHEA:10336] PMID:17384188
  (2S,3R)-3-hydroxybutane-1,2,3-tricarboxylate = 2-methyl-cis-aconitate + H2O [RHEA:17941]
  Cofactors: [4Fe-4S] cluster
  Evidence for the pathway: curator inference (PMID:17384188)

Sub-pathway: succinate from 2-oxoglutarate (transferase route)
Step 1 of 2: Multifunctional 2-oxoglutarate metabolism enzyme, gene kgd (Rv1248c), UniProt P9WIS5, EC 2.2.1.5, 4.1.1.71, 1.2.4.2, 2.3.1.61
  glyoxylate + 2-oxoglutarate + H(+) = 2-hydroxy-3-oxoadipate + CO2 [RHEA:14341] PMID:20416504
  2-oxoglutarate + H(+) = succinate semialdehyde + CO2 [RHEA:10524] PMID:16027371
  N(6)-[(R)-lipoyl]-L-lysyl-[protein] + 2-oxoglutarate + H(+) = N(6)-[(R)-S(8)-succinyldihydrolipoyl]-L-lysyl-[protein] + CO2 [RHEA:12188] PMID:21867916
  N(6)-[(R)-dihydrolipoyl]-L-lysyl-[protein] + succinyl-CoA = N(6)-[(R)-S(8)-succinyldihydrolipoyl]-L-lysyl-[protein] + CoA [RHEA:15213] PMID:21867916
  Cofactors: Mg(2+), thiamine diphosphate
  Regulation: Alpha-ketoglutarate dehydrogenase and decarboxylase activities are inhibited by unphosphorylated GarA, and allosterically activated by acetyl-CoA, the main substrate of the TCA cycle.
  Function: Shows three enzymatic activities that share a first common step, the attack of thiamine-PP on 2-oxoglutarate (alpha-ketoglutarate, KG), leading to the formation of an enamine-thiamine-PP intermediate upon decarboxylation. Thus, displays KGD activity, catalyzing the decarboxylation from five-carbon 2-oxoglutarate to four-carbon succinate semialdehyde (SSA). Also catalyzes C-C bond formation between the activated aldehyde formed after decarboxylation of alpha-ketoglutarate and the carbonyl of glyoxylate (GLX), to yield 2-hydroxy-3-oxoadipate (HOA), which spontaneously decarboxylates to form 5-hydroxylevulinate (HLA). And is also a component of the 2-oxoglutarate dehydrogenase (ODH) complex, that catalyzes the overall conversion of 2-oxoglutarate to succinyl-CoA and CO(2). The KG decarboxylase and KG dehydrogenase reactions provide two alternative, tightly regulated, pathways connecting the oxidative and reductive branches of the TCA cycle, which can endow M.tuberculosis with the metabolic plasticity required for growth on diverse host-derived carbon sources. Appears to play a predominant role in growth on carbohydrates as the sole carbon source, and only a minimal role during growth on fatty acids.

Sub-pathway: succinyl-CoA from 2-oxoglutarate (dehydrogenase route)
Step 1 of 1: Multifunctional 2-oxoglutarate metabolism enzyme, gene kgd (Rv1248c), UniProt P9WIS5, EC 2.2.1.5, 4.1.1.71, 1.2.4.2, 2.3.1.61
  glyoxylate + 2-oxoglutarate + H(+) = 2-hydroxy-3-oxoadipate + CO2 [RHEA:14341] PMID:20416504
  2-oxoglutarate + H(+) = succinate semialdehyde + CO2 [RHEA:10524] PMID:16027371
  N(6)-[(R)-lipoyl]-L-lysyl-[protein] + 2-oxoglutarate + H(+) = N(6)-[(R)-S(8)-succinyldihydrolipoyl]-L-lysyl-[protein] + CO2 [RHEA:12188] PMID:21867916
  N(6)-[(R)-dihydrolipoyl]-L-lysyl-[protein] + succinyl-CoA = N(6)-[(R)-S(8)-succinyldihydrolipoyl]-L-lysyl-[protein] + CoA [RHEA:15213] PMID:21867916
  Cofactors: Mg(2+), thiamine diphosphate
  Regulation: Alpha-ketoglutarate dehydrogenase and decarboxylase activities are inhibited by unphosphorylated GarA, and allosterically activated by acetyl-CoA, the main substrate of the TCA cycle.

Sub-pathway: succinate from succinyl-CoA (ligase route)
Step 1 of 1: Succinate--CoA ligase [ADP-forming] subunit beta, gene sucC (Rv0951), UniProt P9WGC5, EC 6.2.1.5
  succinyl-CoA + ADP + phosphate => succinate + ATP + CoA [RHEA:17661]
  succinyl-CoA + GDP + phosphate => GTP + succinate + CoA [RHEA:22120]
  Cofactors: Mg(2+)
  Function: Succinyl-CoA synthetase functions in the citric acid cycle (TCA), coupling the hydrolysis of succinyl-CoA to the synthesis of either ATP or GTP and thus represents the only step of substrate-level phosphorylation in the TCA. The beta subunit provides nucleotide specificity of the enzyme and binds the substrate succinate, while the binding sites for coenzyme A and phosphate are found in the alpha subunit.
  Evidence for the pathway: by sequence model
Step 1 of 1: Succinate--CoA ligase [ADP-forming] subunit alpha, gene sucD (Rv0952), UniProt P9WGC7, EC 6.2.1.5
  succinyl-CoA + ADP + phosphate => succinate + ATP + CoA [RHEA:17661]
  succinyl-CoA + GDP + phosphate => GTP + succinate + CoA [RHEA:22120]
  Function: Succinyl-CoA synthetase functions in the citric acid cycle (TCA), coupling the hydrolysis of succinyl-CoA to the synthesis of either ATP or GTP and thus represents the only step of substrate-level phosphorylation in the TCA. The alpha subunit of the enzyme binds the substrates coenzyme A and phosphate, while succinate binding and nucleotide specificity is provided by the beta subunit.
  Evidence for the pathway: by sequence model

Pathway: tricarboxylic acid cycle (carbohydrate metabolism) in Mycobacterium tuberculosis (strain ATCC 25618 / H37Rv).
